Left side:
- Cu(+) [copper(1+)] (outside): CHEBI:49552; formula Cu, charge 1; SMILES [Cu+]
Right side:
- Cu(+) [copper(1+)] (inside): CHEBI:49552; formula Cu, charge 1; SMILES [Cu+]
Reaction SMILES (left to right): [Cu+]>>[Cu+]
Status: approved, transport across a membrane, chemically balanced.

Enzymes curated in Swiss-Prot (5 proteins, 5 organisms):
- Homo sapiens (Human): SLC31A1, High affinity copper uptake protein 1 (O15431; experimental; PMID:11734551, PMID:16135512, PMID:17525160, PMID:19740744, PMID:20451502, PMID:20569931, PMID:23658018)
- Mus musculus (Mouse): Slc31a1, High affinity copper uptake protein 1 (Q8K211; experimental; PMID:11391005, PMID:12177073, PMID:16847145, PMID:24167251)
- Rattus norvegicus (Rat): Slc31a1, High affinity copper uptake protein 1 (Q9JK41; experimental; PMID:23123662)
- Pongo abelii (Sumatran orangutan) (Pongo pygmaeus abelii): SLC31A1, High affinity copper uptake protein 1 (Q5RAS6; by similarity)
- Sus scrofa (Pig): SLC31A1, High affinity copper uptake protein 1 (Q8WNR0; by similarity)

Literature: PMID:11734551, PMID:23658018, PMID:30131336

These participants make up RHEA:75211: Cu(+)(out) = Cu(+)(in)
Cross-references: Reactome R-HSA-437300.5
